MARCHF11 (Homo sapiens): relations recorded in Comparative Toxicogenomics Database

MARCHF11 is affected by all-trans-retinoic acid [PMID 23724009]; calcitriol [PMID 21592394]; entinostat [PMID 27188386]; sunitinib [PMID 31533062]; testosterone [PMID 21592394]; valproic acid [PMID 29154799].